Reaction: diphosphate (MNXM11) + AMP (MNXM728294) + Citronellyl-CoA (MNXM737410) = 3 H(+) (MNXM1) + ATP (MNXM3) + citronellic acid (MNXM4528) + CoA (MNXM727276)
Mass and charge balanced.
Compounds:
- diphosphate (MNXM11; chebi:33019), HO7P2, charge -3, SMILES [H]OP(=O)([O-])OP(=O)([O-])[O-]
- AMP (MNXM728294; chebi:456215), C10H12N5O7P, charge -2, SMILES NC1=NC=NC2=C1N=CN2[C@@H]1O[C@H](COP(=O)([O-])[O-])[C@@H](O)[C@H]1O
- Citronellyl-CoA (MNXM737410; keggC:C16464), C31H52N7O17P3S, charge 0, SMILES CC(C)=CCCC(C)CC(=O)SCCNC(=O)CCNC(=O)[C@H](O)C(C)(C)COP(=O)(O)OP(=O)(O)OC[C@H]1O[C@@H](N2C=NC3=C2N=CN=C3N)[C@H](O)[C@@H]1OP(=O)(O)O
- H(+) (MNXM1; mnx:PROTON), H, charge 1, SMILES [H+]
- ATP (MNXM3; chebi:30616), C10H12N5O13P3, charge -4, SMILES NC1=NC=NC2=C1N=CN2[C@@H]1O[C@H](COP(=O)([O-])OP(=O)([O-])OP(=O)([O-])[O-])[C@@H](O)[C@H]1O
- citronellic acid (MNXM4528; chebi:80507), C10H18O2, charge 0, SMILES CC(C)=CCCC(C)CC(=O)O
- CoA (MNXM727276; chebi:57287), C21H32N7O16P3S, charge -4, SMILES CC(C)(COP(=O)([O-])OP(=O)([O-])OC[C@H]1O[C@@H](N2C=NC3=C2N=CN=C3N)[C@H](O)[C@@H]1OP(=O)([O-])[O-])[C@@H](O)C(=O)NCCC(=O)NCCS

The same reaction in each source database:
- KEGG: Citronellate + CoA + ATP <=> Citronellyl-CoA + AMP + Diphosphate
- MetaCyc: citronellate + coenzyme A + ATP => citronellyll-CoA + AMP + diphosphate
- ModelSEED: ATP + CoA + Citronellate = PPi + AMP + H+ + Citronellyl-CoA
- ModelSEED: ATP + CoA + Citronellates = PPi + AMP + H+ + Citronellyl-CoA

Names: citronellyl-CoA ligase; R08088; RXN-11914.c
EC numbers: 6.2.1; 6.2.1.-
Source identifiers: KEGG R08088, MetaCyc RXN-11914, ModelSEED rxn07877, ModelSEED rxn22228
MetaNetX MNXR111667
